Purine and Pyrimidine Biosynthesis in Salmonella enterica subsp. enterica serovar Typhimurium str. LT2
Subsystem of OptFlux repository model iRR1083, a genome-scale metabolic model of Salmonella enterica subsp. enterica serovar Typhimurium str. LT2. It holds 28 reactions and 24 genes.

1. phosphoribosylaminoimidazole carboxylase mutase rxn (AIRC3), EC 5.4.99.18
   5 amino 1 5 phospho D ribosyl imidazole 4 carboxylate <-> 5 phosphoribosyl 5 carboxyaminoimidazole  (cytosol)
   Genes: purE

2. aspartate carbamoyltransferase (ASPCT), EC 2.1.3.2
   L Aspartate + Carbamoyl phosphate -> N Carbamoyl L aspartate + H + Phosphate  (cytosol)
   Genes: pyrI and pyrB

3. dihydroorotase (DHORTS), EC 3.5.2.3
   S Dihydroorotate + H2O <-> N Carbamoyl L aspartate + H  (cytosol)
   Genes: pyrC

4. CTP synthase glutamine (CTPS2), EC 6.3.4.2
   ATP + L Glutamine + H2O + UTP -> ADP + CTP + L Glutamate + 2 H + Phosphate  (cytosol)
   Genes: pyrG

5. ribonucleoside triphosphate reductase CTP (RNTR3c), EC 1.17.4.2
   CTP + flavodoxin reduced -> dCTP + flavodoxin oxidized + H2O  (cytosol)
   Genes: nrdD

6. dihydoorotic acid dehydrogenase quinone8 (DHORD2), EC 1.3.3.1
   S Dihydroorotate + Ubiquinone 8 -> Orotate + Ubiquinol 8  (cytosol)
   Genes: pyrD

7. orotate phosphoribosyltransferase (ORPT), EC 2.4.2.10
   Orotidine 5 phosphate + Diphosphate <-> Orotate + 5 Phospho alpha D ribose 1 diphosphate  (cytosol)
   Genes: pyrE

8. glutamine phosphoribosyldiphosphate amidotransferase (GLUPRT), EC 2.4.2.14
   L Glutamine + H2O + 5 Phospho alpha D ribose 1 diphosphate -> L Glutamate + Diphosphate + 5 Phospho beta D ribosylamine  (cytosol)
   Genes: purF

9. dihydroorotic acid menaquinone 8 (DHORD5), EC 1.3.3.1
   S Dihydroorotate + Menaquinone 8 -> Menaquinol 8 + Orotate  (cytosol)
   Genes: pyrD

10. phosphoribosylglycinamide formyltransferase (GARFT), EC 2.1.2.2
   10 Formyltetrahydrofolate + N1 5 Phospho D ribosyl glycinamide <-> N2 Formyl N1 5 phospho D ribosyl glycinamide + H + 5 6 7 8 Tetrahydrofolate  (cytosol)
   Genes: purN

11. phosphoribosylformylglycinamidine synthase (PRFGS), EC 6.3.5.3
   ATP + N2 Formyl N1 5 phospho D ribosyl glycinamide + L Glutamine + H2O -> ADP + 2 Formamido N1 5 phospho D ribosyl acetamidine + L Glutamate + 2 H + Phosphate  (cytosol)
   Genes: purG

12. phosphoribosylaminoimidazole synthetase (PRAIS), EC 6.3.3.1
   ATP + 2 Formamido N1 5 phospho D ribosyl acetamidine -> ADP + 5 amino 1 5 phospho D ribosyl imidazole + H + Phosphate  (cytosol)
   Genes: purM

13. phosphoribosylaminoimidazole carboxylase (AIRC2), EC 6.3.4.18
   5 amino 1 5 phospho D ribosyl imidazole + ATP + Bicarbonate -> 5 phosphoribosyl 5 carboxyaminoimidazole + ADP + H + Phosphate  (cytosol)
   Genes: purK

14. phosphoribosylaminoimidazolecarboxamide formyltransferase (AICART), EC 2.1.2.3
   10 Formyltetrahydrofolate + 5 Amino 1 5 Phospho D ribosyl imidazole 4 carboxamide <-> 5 Formamido 1 5 phospho D ribosyl imidazole 4 carboxamide + 5 6 7 8 Tetrahydrofolate  (cytosol)
   Genes: purH

15. IMP cyclohydrolase (IMPC), EC 3.5.4.10
   H2O + IMP <-> 5 Formamido 1 5 phospho D ribosyl imidazole 4 carboxamide  (cytosol)
   Genes: purH

16. Phosphoribosylglycinamide formyltransferase 2 (GART), EC 2.1.2, 2.1.2.-
   ATP + Formate + N1 5 Phospho D ribosyl glycinamide -> ADP + N2 Formyl N1 5 phospho D ribosyl glycinamide + H + Phosphate  (cytosol)
   Genes: purT

17. gluconokinase (GNK), EC 2.7.1.12
   ATP + D Gluconate -> 6 Phospho D gluconate + ADP + H  (cytosol)
   Genes: idnK or gntK

18. orotidine 5 phosphate decarboxylase (OMPDC), EC 4.1.1.23
   H + Orotidine 5 phosphate -> CO2 + UMP  (cytosol)
   Genes: pyrF

19. phosphoribosylaminoimidazolesuccinocarboxamide synthase (PRASCS), EC 6.3.2.6
   5 amino 1 5 phospho D ribosyl imidazole 4 carboxylate + L Aspartate + ATP <-> S 2 5 Amino 1 5 phospho D ribosyl imidazole 4 carboxamidosuccinate + ADP + H + Phosphate  (cytosol)
   Genes: purC

20. adenylosuccinate lyase (ADSL2r), EC 4.3.2.2
   S 2 5 Amino 1 5 phospho D ribosyl imidazole 4 carboxamidosuccinate <-> 5 Amino 1 5 Phospho D ribosyl imidazole 4 carboxamide + Fumarate  (cytosol)
   Genes: purB

21. adenylsuccinate lyase (ADSL1r), EC 4.3.2.2
   N6 1 2 Dicarboxyethyl AMP <-> AMP + Fumarate  (cytosol)
   Genes: purB

22. ribonucleoside triphosphate reductase ATP (RNTR1c), EC 1.17.4.2
   ATP + flavodoxin reduced -> dATP + flavodoxin oxidized + H2O  (cytosol)
   Genes: nrdD

23. ribonucleoside triphosphate reductase GTP (RNTR2c), EC 1.17.4.2
   flavodoxin reduced + GTP -> dGTP + flavodoxin oxidized + H2O  (cytosol)
   Genes: nrdD

24. ribonucleoside triphosphate reductase UTP (RNTR4c), EC 1.17.4.2
   flavodoxin reduced + UTP -> dUTP + flavodoxin oxidized + H2O  (cytosol)
   Genes: nrdD

25. adenylosuccinate synthetase (ADSS), EC 6.3.4.4
   L Aspartate + GTP + IMP -> N6 1 2 Dicarboxyethyl AMP + GDP + 2 H + Phosphate  (cytosol)
   Genes: purA

26. GMP reductase (GMPR), EC 1.7.1.7
   GMP + 2 H + Nicotinamide adenine dinucleotide phosphate reduced -> IMP + NADP+ + Ammonium  (cytosol)
   Genes: guaC

27. IMP dehydrogenase (IMPD), EC 1.1.1.205
   H2O + IMP + NAD+ -> H + Nicotinamide adenine dinucleotide reduced + Xanthosine 5 phosphate  (cytosol)
   Genes: guaB

28. GMP synthase glutamine hydrolysing (GMPS2), EC 6.3.5.2
   ATP + L Glutamine + H2O + Xanthosine 5 phosphate -> AMP + L Glutamate + GMP + 2 H + Diphosphate  (cytosol)
   Genes: guaA